Cyanide Detoxification (MetaCyc pathway class)

ModelSEED biochemistry holds 5 reactions in this class.

Broader classes: Detoxification

Pathways whose reactions all fall in this class (3):
- cyanide degradation (1 reactions)
- cyanide detoxification I (3 reactions)
- cyanide detoxification II (2 reactions)